# Purine regulon

Organism: Streptococcus pyogenes M1 GAS
Source: RegPrecise 3
Regulator type: RNA regulatory element
Size: 2 genes in 1 operons
Method: comparative genomics reconstruction; positions are relative to the first gene's start codon

Regulated operons:
- xpt-pbuX. Element: GAATTCAATAATGAC... at -181 (score 49.1). Genes: xpt (SPy1136): Xanthine phosphoribosyltransferase (EC 2.4.2.22); pbuX (SPy1137): Xanthine/uracil permease.

Biological process: Purine metabolism
Effector: Adenine; Guanine
Regulator family: RF00167
Regulog: Purine - Streptococcaceae
